Golph3l (MGI:MGI:1917129)
GO-CAM causal activity model. Organism: Mus musculus.

Other statements:
- Golph3l (located in Golgi apparatus) [sequence orthology: GO_REF:0000008]